# C1b-C1y:O2b+*+*-*+C1y+O1a:C2b-C2x; C2b-C1y:*-C1y:C1b+C2c-C1x+C1c; C2c-C1c:*-*:C1a+C1a+C2b-C1a+C1a+C1y
KEGG reaction class RC03163 (atom-type changes at the reaction centre, the different atoms and the matched atoms)

Substrate-product pairs
  trans,trans-Farnesyl diphosphate / Kunzeaol

Reactions
  trans,trans-Farnesyl diphosphate + H2O <=> Kunzeaol + Diphosphate (R10493)
